YDR341C (SGD:S000002749)
Organism: Saccharomyces cerevisiae S288C
Type: Gene Ontology causal activity model

Annotated activities:
- YDR341C has arginine-tRNA ligase activity [direct assay: PMID 9622124]
- YDR341C has no recorded biological process [no data found: GO_REF:0000015]
Other statements:
- YDR341C (located in mitochondrion) [high throughput direct assay: PMID 14576278]
- YDR341C (located in mitochondrion) [high throughput direct assay: PMID 16823961]